Cytoplasmic bodies;Nucleoplasm
Organism: Homo sapiens
Source: HPA subcellular, main location

Members (4):
1. DCP2, TLNRD1, ZC3H12D, ZNF585B